Enzyme: protein O-GlcNAcase
EC 3.2.1.169
Class: Hydrolases > Glycosylases > Glycosidases, i.e. enzymes that hydrolyse O- and S-glycosyl compounds
Systematic name: [protein]-3-O-(N-acetyl-beta-D-glucosaminyl)-L-serine/threonine N-acetylglucosaminyl hydrolase
Also called: OGA; glycoside hydrolase O-GlcNAcase; O-GlcNAcase; BtGH84; O-GlcNAc hydrolase

Reaction
- (1) [protein]-3-O-(N-acetyl-beta-D-glucosaminyl)-L-serine + H2O = [protein]-L-serine + N-acetyl-D-glucosamine
- (2) [protein]-3-O-(N-acetyl-beta-D-glucosaminyl)-L-theronine + H2O = [protein]-L-threonine + N-acetyl-D-glucosamine

Reactions in KEGG
- [Protein]-3-O-(N-acetyl-D-glucosaminyl)-L-serine + H2O <=> [Protein]-L-serine + N-Acetyl-D-glucosamine (R09672)
- [Protein]-3-O-(N-acetyl-D-glucosaminyl)-L-threonine + H2O <=> [Protein]-L-threonine + N-Acetyl-D-glucosamine (R09673)

Substrates
- [protein]-3-O-(N-acetyl-beta-D-glucosaminyl)-L-serine; H2O; [protein]-3-O-(N-acetyl-beta-D-glucosaminyl)-L-theronine

Products
- [protein]-L-serine; N-acetyl-D-glucosamine; [protein]-L-threonine

Comment
- Within higher eukaryotes post-translational modification of protein serines/threonines with N-acetylglucosamine (O-GlcNAc) is dynamic, inducible and abundant, regulating many cellular processes by interfering with protein phosphorylation. EC 2.4.1.255 (protein O-GlcNAc transferase) transfers GlcNAc onto substrate proteins and EC 3.2.1.169 (protein O-GlcNAcase) cleaves GlcNAc from the modified proteins.

Orthologs
- protein O-GlcNAcase / histone acetyltransferase (NCOAT, MGEA5, K15719): human OGA

History
- EC 3.2.1.169 created 2011

References
- Gao Y et al. Dynamic O-glycosylation of nuclear and cytosolic proteins: cloning and characterization of a neutral, cytosolic beta-N-acetylglucosaminidase from human  brain. J Biol Chem 276:9838-45 (2001) PMID:11148210
- Wells L et al. Dynamic O-glycosylation of nuclear and cytosolic proteins: further characterization of the nucleocytoplasmic beta-N-acetylglucosaminidase, O-GlcNAcase. J Biol Chem 277:1755-61 (2002) PMID:11788610
- Cetinbas N et al. Identification of Asp174 and Asp175 as the key catalytic residues of human O-GlcNAcase by functional analysis of site-directed mutants. Biochemistry 45:3835-44 (2006) PMID:16533067
- Dennis RJ et al. Structure and mechanism of a bacterial beta-glucosaminidase having O-GlcNAcase activity. Nat Struct Mol Biol 13:365-71 (2006) PMID:16565725
- Kim EJ et al. Enzymatic characterization of O-GlcNAcase isoforms using a fluorogenic GlcNAc substrate. Carbohydr Res 341:971-82 (2006) PMID:16584714
- Dong DL and Hart GW. Purification and characterization of an O-GlcNAc selective N-acetyl-beta-D-glucosaminidase from rat spleen cytosol. J Biol Chem 269:19321-30 (1994) PMID:8034696
